Organism: Rhizobium leguminosarum bv. trifolii (strain WSM2304)

Sub-pathway: 1-deoxy-D-xylulose 5-phosphate from D-glyceraldehyde 3-phosphate and pyruvate
Step 1 of 1: 1-deoxy-D-xylulose-5-phosphate synthase, gene dxs (Rleg2_0564), UniProt B5ZS68, EC 2.2.1.7
  D-glyceraldehyde 3-phosphate + pyruvate + H(+) = 1-deoxy-D-xylulose 5-phosphate + CO2 [RHEA:12605]
  Cofactors: Mg(2+), thiamine diphosphate
  Evidence for the pathway: by sequence model

Pathway: 1-deoxy-D-xylulose 5-phosphate biosynthesis (metabolic intermediate biosynthesis) in Rhizobium leguminosarum bv. trifolii (strain WSM2304).
